gingipain R (EC 3.4.22.37): catalytic mechanism

Gingipains are key virulence factors of Porphyromonas gingivalis. They are cysteine proteinases with a high specificity for Arg-Xaa or Lys-Xaa. These proteins are single polypeptides with two domains that show homology to the caspases. Gingipain R is implicated in tissue inflammation associated with periodontal diseases. Elucidation of a chemical mechanism for the active site of gingipain R may be useful in design of drugs in the fight against peridontal diseases.
Reference protein: Gingipain R2, rgpB (P95493) of Porphyromonas gingivalis (strain ATCC BAA-308 / W83)
Reaction: water (CHEBI:15377) + dipeptide (CHEBI:46761) => 2 L-alpha-amino acid (CHEBI:15705)

Mechanism proposal 1 (rating 3 of 3): Cys437 acts as a nucleophile to attack the carbonyl carbon of the peptide bond, forming a tetrahedral intermediate stabilised by an oxyanion hole formed by the backbone amide groups of Cys437 and Gly441. His440 then protonates the leaving group, with Glu381 acting to facilitate this. Activation of water by His440 then occurs to allow hydrolysis of the thiol intermediate.
Step 1. His440 deprotonates Cys473 which activates it so that it can attack the carbon of the carbonyl in a nucleophilic addition which produces the oxyanion intermediate.
Step 2. The oxyanion initiates an elimination resulting in the cleavage of the peptide bond. The amino group of the N-terminal product accepts a proton from His440 and this prevents reformation of the peptide bond.
Step 3. His440 deprotonates a water, activating the water so that it can attack the carbon of the thioester bond in a nucleophilic addition.
Step 4. The oxyanion initiates another elimination which results in the cleavage of the thioester bond. The released Cys437 now accepts an electron from His440 which returns the enzyme to its native state.
Chemical components: bimolecular nucleophilic addition, overall product formed, native state of enzyme regenerated, unimolecular elimination by the conjugate base, intermediate collapse, overall reactant used, intermediate formation, proton transfer
References: Crystal structure of gingipain R: an Arg-specific bacterial cysteine proteinase with a caspase-like fold (PMID:10523290)

Catalytic residues:
- Gly441 (Gly212 in PDB 1cvr chain A, CATH 3.40.50.1460), main-N: electrostatic stabiliser
- Cys473 (Cys244 in PDB 1cvr chain A, CATH 3.40.50.1460), main-N: electrostatic stabiliser
- His440 (His211 in PDB 1cvr chain A, CATH 3.40.50.1460): proton acceptor, proton donor
- Cys473 (Cys244 in PDB 1cvr chain A, CATH 3.40.50.1460): nucleofuge, nucleophile, proton acceptor, proton donor
- Glu381 (Glu152 in PDB 1cvr chain A, CATH 3.40.50.1460): electrostatic stabiliser
